Pathway: glycerophospholipid metabolism
Organism: Streptococcus pneumoniae (strain P1031)

Class: Membrane lipid metabolism

Member: Glycerol-3-phosphate dehydrogenase [NAD(P)+], gene gpsA (SPP_2146), UniProt C1CN37, EC 1.1.1.94
  dihydroxyacetone phosphate + NADH + H(+) => sn-glycerol 3-phosphate + NAD(+) [RHEA:11092]
  dihydroxyacetone phosphate + NADPH + H(+) => sn-glycerol 3-phosphate + NADP(+) [RHEA:11096]
  Location: Cytoplasm
  Function: Catalyzes the reduction of the glycolytic intermediate dihydroxyacetone phosphate (DHAP) to sn-glycerol 3-phosphate (G3P), the key precursor for phospholipid synthesis.
  Evidence for the pathway: by sequence model
